Reaction: norsolorinic acid anthrone:oxygen 9-oxidoreductase (norsolorinic acid-forming)
KEGG reaction R10224

Equation:
Norsolorinic acid anthrone + Oxygen <=> Norsolorinic acid + H2O

Compounds:
* H2O (C00001, H2O)
* Oxygen (C00007, O2)
* Norsolorinic acid (C20452, C20H18O7)
* Norsolorinic acid anthrone (C20453, C20H20O6)

Substrate-product pairs:
* Norsolorinic acid / Norsolorinic acid anthrone (RC01658)

Pathways:
* Aflatoxin biosynthesis (map00254)
* Metabolic pathways (map01100)
* Biosynthesis of secondary metabolites (map01110)

Modules:
* Aflatoxin biosynthesis, malonyl-CoA => aflatoxin B1 (M00937)

Enzymes:
* noranthrone monooxygenase (EC 1.13.12.20)

Orthologs:
* noranthrone monooxygenase (HYPC, K17643)

Cross-references:
* RHEA: 35194
